Col6a1, Ppif mouse PMID:19293339
Organism: Mus musculus
Type: Gene Ontology causal activity model

Activities:
1. activity of Col6a1 [genetic interaction: PMID 19293339]
   occurs in: diaphragm [PMID 19293339]
   is causally upstream of or within mitochondrion organization [genetic interaction: PMID 19293339]

2. activity of Col6a1 [genetic interaction: PMID 19293339]
   occurs in: diaphragm [PMID 19293339]
   is causally upstream of or within skeletal muscle fiber differentiation [genetic interaction: PMID 19293339]

3. activity of Ppif [genetic interaction: PMID 19293339]
   occurs in: diaphragm [PMID 19293339]
   is causally upstream of or within skeletal muscle fiber differentiation [genetic interaction: PMID 19293339]

4. activity of Ppif [genetic interaction: PMID 19293339]
   occurs in: diaphragm [PMID 19293339]
   is causally upstream of or within mitochondrion organization [genetic interaction: PMID 19293339]

5. activity of Col6a1 [genetic interaction: PMID 19293339]
   occurs in: skeletal muscle fiber [PMID 19293339]
   is causally upstream of or within apoptotic process [genetic interaction: PMID 19293339]

6. activity of Ppif [genetic interaction: PMID 19293339]
   occurs in: skeletal muscle fiber [PMID 19293339]
   is causally upstream of or within apoptotic process [genetic interaction: PMID 19293339]

7. activity of Col6a1 [genetic interaction: PMID 19293339]
   is causally upstream of or within muscle structure development [genetic interaction: PMID 19293339]

8. activity of Ppif [genetic interaction: PMID 19293339]
   is causally upstream of or within muscle structure development [genetic interaction: PMID 19293339]

9. activity of Col6a1 [genetic interaction: PMID 19293339]
   is causally upstream of or within mitochondrial depolarization [genetic interaction: PMID 19293339]

10. activity of Ppif [genetic interaction: PMID 19293339]
   is causally upstream of or within mitochondrial depolarization [genetic interaction: PMID 19293339]

Gene products: Col6a1, Ppif